fluoxastrobin
Rattus norvegicus, Comparative Toxicogenomics Database, MeSH C550006

Effects on cell and tissue processes:
- fluoxastrobin inhibits the reaction [Triiodothyronine results in increased positive regulation of thyroid hormone mediated signaling pathway], in Pituitary Gland, Cell Line (PMID 30818834)
